MNXR184542: reaction in the MetaNetX namespace

Reaction: UDP + chalcone 2'-O-glucoside = UDP-alpha-D-glucose + apigenin
Not balanced or not checked.
Compounds:
- UDP (MNXM1102128; chebi:58223), C9H11N2O12P2, charge -3, SMILES O=C1C=CN([C@@H]2O[C@H](COP(=O)([O-])OP(=O)([O-])[O-])[C@@H](O)[C@H]2O)C(=O)N1
- chalcone 2'-O-glucoside (MNXM1372467; metacycM:CPD-8062), C21H22O10, charge 0, SMILES O=C(/C=C/C1=CC=C(O)C=C1)C1=C(O[C@H]2O[C@H](CO)[C@@H](O)[C@H](O)[C@H]2O)C=C(O)C=C1O
- UDP-alpha-D-glucose (MNXM1364019; chebi:58885), C15H22N2O17P2, charge -2, SMILES O=C1C=CN([C@@H]2O[C@H](COP(=O)([O-])OP(=O)([O-])O[C@H]3O[C@H](CO)[C@@H](O)[C@H](O)[C@H]3O)[C@@H](O)[C@H]2O)C(=O)N1
- apigenin (MNXM879; chebi:58470), C15H9O5, charge -1, SMILES O=C1C=C(C2=CC=C(O)C=C2)OC2=C1C(O)=CC([O-])=C2

The same reaction in each source database:
- ModelSEED rxn42320: UDP-glucose + 3 H+ + Apigenin = UDP + Phlorizin chalcone
